Retinol metabolism
Gallus gallus pathway, WikiPathways WP805
This pathway was inferred from Homo sapiens pathway WP716(r30274)] with a 60% conversion rate.
Classified as: retinol metabolic pathway

This pathway is about carotenoid metabolism. It is mainly created by the NuGO focusteam on Carotenoid metabolism. Finally it was subject to a text mining workflow which added some additional entities.

How the pathway is wired (the order is not curated; it follows the arrows of the diagram):
1. beta-carotene leads to beta-carotene
2. 11-cis ROL leads to 11-cis RAL
3. 13,14 dehydro RAL leads to 13,14 dehydro RA
4. ROL leads to ROL
5. ABCG5 leads to beta-carotene
6. RAL leads to ROL
7. beta-carotene leads to beta-10'-apocarotenal
8. lycopene inhibits Bcmo1 (BCO1)
9. canthaxanthin inhibits Bcmo1 (BCO1)
10. Nuclear receptors leads to PPAR pathways
11. all-trans ROL leads to 13,14 dehydro ROL

Also drawn, without a connecting line: lutein; SCARB1; CD36; ABCG8; BCMO1 (BCO1); LRAT; LPL; Scarb1; beta-cryptoxanthin; MAPK; Bcdo2 (BCO2); cryptoxanthin; Vitamin D3; alpha-carotene; zeaxanthin; ARAT; ALDH1A1; DHRS3; astaxanthin; RXRa; RARa; ALDH1A2; RXRb; RARB; Adh1; ALDH1A3; violaxanthin; RXRG; RARg; RETSAT; Adh4; Rpe65; Rdh5; Rdh8 (RDH8L2); CYP26A1; RDH10; CYP26B1; RDH12 (RDH11); Cyp2e1; Sult2b1; RLBP1; CRABP1; RBP1; Crabp2; RBP2; RBP4; RBP7

Members (33): BCO1, RBP7, ALDH1A1, RARA, ALDH1A2, ABCG8, RDH11, Rdh5, DHRS3, CYP26B1, ALDH1A3, ABCG5, LPL, RPE65, BCO2, SCARB1, SULT2B1, LRAT, RDH10, RETSAT, RBP1, RXRA, ADH4, CYP26A1, CD36, RDH8L2, RXRG, CRABP2, CRABP1, RLBP1, RBP2, RBP4, RARB

Compounds: beta-cryptoxanthin (HMDB0002268), zeaxanthin (HMDB0002789), lutein (HMDB0003233), lycopene (HMDB0003000), Vitamin D3 (HMDB0000876), cryptoxanthin (HMDB0002268), violaxanthin (HMDB0003101), canthaxanthin (HMDB0003154), astaxanthin (HMDB0002204), alpha-carotene (HMDB0003993)

Diagram labels: chylomicron; Enterocyte; RE + dietary lipids; Blood; Liver/other organs; Nucleus; all-trans RAL; all-trans RA; RPE-specific; 9-cis RAL; 9-cis RA; 11-cis binding protein; Cytochrome P450 family; RA-binding proteins; ROL-binding proteins; all-trans-4-oxo RA; all-trans-4-oxo dehydro RA; ROL=retinol; RAL=retinaldehyde, RA = retinoic acid, RE = retinyl ester, RPE = retinal pigment epithelium
Literature for components:
- zeaxanthin: PMID 3372162, 1444060, 8030600, 9828775
- lutein: PMID 3372162, 1595584, 1416048
- Vitamin D3: PMID 8483266, 12424335, 9627692, 2353161, 10227052, 11585356, 3019190, 8469562
- alpha-carotene: PMID 8017322, 12937841, 8878137, 9453379, 1669523, 12806616, 8948389
References:
- Balmer JE et al. (2002) Gene expression regulation by retinoic acid. J Lipid Res. PMID 12401878
- Bendich A et al. (1989) Biological actions of carotenoids. FASEB J. PMID 2656356
- Handelman GJ et al. (1988) Carotenoids in the human macula and whole retina. Invest Ophthalmol Vis Sci. PMID 3372162
- Sies H et al. (1992) Antioxidant functions of vitamins. Vitamins E and C, beta-carotene, and other carotenoids. Ann N Y Acad Sci. PMID 1444060
- Yong LC et al. (1994) Relationship between dietary intake and plasma concentrations of carotenoids in premenopausal women: application of the USDA-NCI carotenoid food-composition database. Am J Clin Nutr. PMID 8030600
- Sommerburg O et al. (1998) Fruits and vegetables that are sources for lutein and zeaxanthin: the macular pigment in human eyes. Br J Ophthalmol. PMID 9828775
- Micozzi MS et al. (1992) Plasma carotenoid response to chronic intake of selected foods and beta-carotene supplements in men. Am J Clin Nutr. PMID 1595584
- Khachik F et al. (1992) Separation and identification of carotenoids and their oxidation products in the extracts of human plasma. Anal Chem. PMID 1416048
- Satoh T (1993) [Fat-soluble vitamins: biotransformation]. Nihon Rinsho. PMID 8483266
- Heber D et al. (2002) Overview of mechanisms of action of lycopene. Exp Biol Med (Maywood). PMID 12424335
- Torma H et al. (1996) Vitamin D analogs affect the uptake and metabolism of retinol by human epidermal keratinocytes in culture. J Investig Dermatol Symp Proc. PMID 9627692
- Botilsrud M et al. (1990) Effect of retinoids and 1,25(OH)2 vitamin D3 bound to their plasma transport proteins on growth and differentiation of HL-60 cells. Scand J Clin Lab Invest. PMID 2353161
- Amir H et al. (1999) Lycopene and 1,25-dihydroxyvitamin D3 cooperate in the inhibition of cell cycle progression and induction of differentiation in HL-60 leukemic cells. Nutr Cancer. PMID 10227052
- Johansson S et al. (2001) Vitamin A antagonizes calcium response to vitamin D in man. J Bone Miner Res. PMID 11585356
- Hidiroglou M et al. (1986) Interrelationships among liposoluble vitamins in ruminants. Am J Vet Res. PMID 3019190
- Vásárhelyi B et al. (1993) [The role of vitamin A analogues and derivatives in the regulation of cell function]. Orv Hetil. PMID 8469562
- Olmedilla B et al. (1994) Seasonal and sex-related variations in six serum carotenoids, retinol, and alpha-tocopherol. Am J Clin Nutr. PMID 8017322
- Czeczuga-Semeniuk E et al. (2003) Preliminary identification of carotenoids in malignant and benign neoplasms of the breast and surrounding fatty tissue. Neoplasma. PMID 12937841
- Boosalis MG et al. (1996) Acute phase response and plasma carotenoid concentrations in older women: findings from the nun study. Nutrition. PMID 8878137
- Huet F et al. (1997) Vitamin A deficiency and nocturnal vision in teenagers with cystic fibrosis. Eur J Pediatr. PMID 9453379
- Sturgeon SR et al. (1991) Diet and the risk of vulvar cancer. Ann Epidemiol. PMID 1669523
- Ruhl CE et al. (2003) Relation of elevated serum alanine aminotransferase activity with iron and antioxidant levels in the United States. Gastroenterology. PMID 12806616
- VandenLangenberg GM et al. (1996) Influence of using different sources of carotenoid data in epidemiologic studies. J Am Diet Assoc. PMID 8948389